SynGO synapse annotation of Camk2b
GO-CAM causal activity model. Organism: Rattus norvegicus.
Rationale: The paper examines the role of CaMKIIb in the bundling of filamentous actin. Figure 1a shows that CaMKIIb can bundle F-actin - F-actin formed in vitro was incubated with purified CaMKIIalpha/beta , alpha , or beta. The reaction product was sedimented, so that the linear, unbundled F-actin stays in supernatant but bundled F-actin sediments. CaMKIIb was pulled-down with the bundled F-actin while the CaMKIIalpha stayed in the supernatant, indicating an interaction between bundled F-actin and CaMKIIb. Figure 1b shows a dose-dependent bundling of F-actin by CaMKIIb. Figure 1c shows negatively stained electron micrographs of F-actin in the presence or absence of purified CaMKIIalpha or CaMKIIb. A clear and strong effect is seen on F-actin bundling when it is incubated with CaMKIIb. Figure 4 shows in-vivo that the interaction between actin and CaMKII slows down the turnover of actin in the dendritic spine. FRAP (fluorescent recovery after photobleaching assay in organotypic hippocampal slices was used to monitor the turnover of actin molecules in dendritic spines. CaMKIIb and GFP-actin were overexpressed. This likely results in CaMKII oligomers that are rich in CaMKIIb. GFP-actin in a single dendritic spine was photobleached and thereafter the recovery of its fluorescence was monitored (Fig. 4a-c). The over expression of CaMKIIb lead to a significantly slower turnover of GFP-actin. CaMKIIalpha, and a deletion mutant of CaMKIIb that does not contain the actin binding site did not have an effect on the recovery time constant (Fig. 4D, E). The conclusion that can be derived here is that CaMKIIb overexpression specifically leads to a slower turnover of actin at dendritic spines. 1/7/2017 Pim - Important is that the bundling activity of CamKIIb does not depend on its kinase activity (Fig.3) - Activation of CamKII is associated with loss of the bundling activity (Fig.5). - "CaMKIIβ but Not -α Is Necessary for Maintaining Synaptic Structure" - Figure 3: The authors show that there are more filopodia and less 'mature dendritic spines' when CaMKII beta is knocked-down.. Experimental description: In figure 1, to produce the recombinant CaMKIIb, a Rat construct is used: 'Baculoviral expression vectors for rat CaMKII and - have been reported' Figure 4: 'Untagged rat CaMKII alpha and beta were expressed by using Clontech's pEGFP-C1 vector by replacing the coding region of EGFP with respective cDNAs. Deletion mutants were constructed by PCR-mediated method and expressed by using pCMV-myc expression vector (Clontech).'
Gene products: Camk2b

Annotated activities:
1. activity of Camk2b [PMID 17404223]
   part of: regulation of synapse maturation (occurs in glutamatergic synapse (part of hippocampal formation)) [PMID 17404223]